EC 3.4.23.16: HIV-1 retropepsin (BRENDA) (part 7 of 19)
Reaction: specific for a P1 residue that is hydrophobic, and P1' variable, but often Pro

Inhibitors (-) (continued):
- design of hydrolytically-stable cyclic peptidomimetic inhibitors of HIV-1 protease; Human immunodeficiency virus 1 [Abbenante 1995]
- DMP128; Human immunodeficiency virus 1 [Li 2009]
- DMP323; Human immunodeficiency virus 1 [Hui 1993, Ishima 2001, Li 2009, Ishima 2010]
- dryopteric acid A (inhibitor isolated from Dryopteris crassirhizoma); Human immunodeficiency virus 1 [Lee 2008b]
- dryopteric acid B (inhibitor isolated from Dryopteris crassirhizoma); Human immunodeficiency virus 1 [Lee 2008b]
- E-R-Q-A-N-r-F-L-G-K-I (substrate analogue, competitive inhibition of the HIV-1 protease, mimicks the NC/p1 cleavage site); Human immunodeficiency virus 1 [Tie 2005]
- ethyl N-[(1R,2S)-1-benzyl-2-hydroxy-3-[(4S)-4-methyl-1,1-dioxo-1,3,4,5-tetrahydro-2H-1lambda6,2-benzothiazepin-2-yl]propyl]carbamate; Human immunodeficiency virus 1 [Ganguly 2011]
- FLREDLAF (with KARV-Nle-Phe(NO2)-EA-Nle-NH2 as substrate); Human immunodeficiency virus 1 [Louis 1998]
- fosamprenavir; Human immunodeficiency virus 1 [Rhee 2010, Lv 2017]
- fullerene C60 (Bucky Ball"); Human immunodeficiency virus 1 [Hui 1993]
- GADIFYLDGA; Human immunodeficiency virus 1 [Altman 2008b]
- GAEVFYVDGA; Human immunodeficiency virus 1 [Altman 2008b]
- ganomycin B (competitive inhibition); Human immunodeficiency virus 1 [El Dine 2009]
- GAQTFYVDGA; Human immunodeficiency virus 1 [Altman 2008b]
- GEDLAF (with KARV-Nle-Phe(NO2)-EA-Nle-NH2 as substrate); Human immunodeficiency virus 1 [Louis 1998]
- Glu-Arg-Leu (with KARV-Nle-Phe(NO2)-EA-Nle-NH2 as substrate); Human immunodeficiency virus 1 [Louis 1998]
- Glu-Arg-Leu-Ala (with KARV-Nle-Phe(NO2)-EA-Nle-NH2 as substrate); Human immunodeficiency virus 1 [Louis 1998]
- Glu-Arg-Phe (with KARV-Nle-Phe(NO2)-EA-Nle-NH2 as substrate); Human immunodeficiency virus 1 [Louis 1998]
- Glu-Asn-Leu (with KARV-Nle-Phe(NO2)-EA-Nle-NH2 as substrate); Human immunodeficiency virus 1 [Louis 1998]
- Glu-Asp-Leu; Human immunodeficiency virus 1 [Louis 1998]
- Glu-Asp-Leu-Ala; Human immunodeficiency virus 1 [Louis 1998]
- Glu-Asp-Phe; Human immunodeficiency virus 1 [Louis 1998]
- Glu-Glu-Leu (with KARV-Nle-Phe(NO2)-EA-Nle-NH2 as substrate); Human immunodeficiency virus 1 [Louis 1998]
- Glu-Lys-Phe (with KARV-Nle-Phe(NO2)-EA-Nle-NH2 as substrate); Human immunodeficiency virus 1 [Louis 1998]
- GRL-06579A; Human immunodeficiency virus 1 [Ghosh 2009]
- GRL-98065 (I50V, V82A and I84V mutant proteins show high levels of resistence); Human immunodeficiency virus 1 [Hu 2010]
- IGRNLLTQIGCTLNF (IC50: 0.41 mM); Human immunodeficiency virus 1 [Schramm 1993]
- indinavir; Human immunodeficiency virus 1 [Clemente 2004, Surleraux 2005, Liu 2005, Shuman 2004, Altman 2008a, Kozisek 2007, Mosebi 2008, Blackburn 2009, Genoni 2010, Li 2009, Muratori 2009, Mahalingam 2010, Nalam 2010, Hilton 2010, Rhee 2010, Ghosh 2011, He 2011, Agniswamy 2019, Lv 2017]
- indinavir (98.8% inhibition at 10 nM); Human immunodeficiency virus 1 [Gao 2011]
- indinavir (IC50: 1.3 nM); Human immunodeficiency virus 1 [Tossi 2003]
- indinavir (drug used in AIDS therapy, mechanism of drug resistance, overview); Human immunodeficiency virus 1 [Liu 2006]
- indinavir (structural analyses of the subtype C protease bound to nelfinavir and indinavir showed that these inhibitors form similar interactions with the residues in the active site of subtype B and C proteases); Human immunodeficiency virus 1 [Coman 2008]
- indinavir (study on impact of active site region aspartyl residues 25 and 29 on the binding by differential scanning calorimetry); Human immunodeficiency virus 1 [Sayer 2008b]
- JG-365; Human immunodeficiency virus 1 [Torbeev 2009]
- JG365; Human immunodeficiency virus 1 [Ringe 1994]
- JG365 (9 nM); Human immunodeficiency virus 1 [Vacca 1994]
- KNI-272; Human immunodeficiency virus 1 [Hamada 2004, Torbeev 2009, Gerlits 2017]
- KNI-272 (transition-state analog); Human immunodeficiency virus 1 [Adachi 2009]
- KNI-279; Human immunodeficiency virus 1 [Hamada 2004]
- KNI-727 (potent, small, water-soluble dipeptide-type HIV-1 protease inhibitor); Human immunodeficiency virus 1 [Hamada 2004]
- KVS-1; Human immunodeficiency virus 1 [Torbeev 2009]
- Kyn-(D-alpha-(2-thienyl)glycine)-Phe-PSI(S,R,S)[OH]-Phe-2,6-dimethylphenoxyacetyl (IC50: 3 nM); Human immunodeficiency virus 1 [Tossi 2003]
- Kyn-Thr-Phe-PSI(S,R,S)[OH]-Phe-2,6-dimethylphenoxyacetyl (IC50: 4 nM); Human immunodeficiency virus 1 [Tossi 2003]
- Kyn-Val-Phe-PSI(S,R,S)[OH]-Phe-2,6-dimethylphenoxyacetyl (IC50: 3 nM); Human immunodeficiency virus 1 [Tossi 2003]
- Kyn-Val-Phe-PSI(S,R,S)[OH]-Phe-Val-Kyn (IC50: 4 nM); Human immunodeficiency virus 1 [Tossi 2003]
- Kyn-Val-Phe-PSI(S,S,S)[OH]-Phe-2,6-dimethylphenoxyacetyl (IC50: 3 nM); Human immunodeficiency virus 1 [Tossi 2003]
- L-700,417 (IC50: 0.67 mM); Human immunodeficiency virus 1 [Ringe 1994]
- L-704,486 (IC50: 7.8 nM); Human immunodeficiency virus 1 [Vacca 1994]
- Leu-Leu-Glu-Tyr-Val-Met-OH (0.1 mg/ml, 47.2% inhibition); Human immunodeficiency virus 1 [Narendra Babu 2008]
- Leu-Leu-Glu-Tyr-Val-Phe-OH (0.1 mg/ml, 52.3% inhibition); Human immunodeficiency virus 1 [Narendra Babu 2008]
- Leu-Leu-Glu-Tyr-Val-Trp-OH (0.1 mg/ml, 64.9% inhibition); Human immunodeficiency virus 1 [Narendra Babu 2008]
- Leu-Leu-Glu-Tyr-Val-Tyr-OH (0.1 mg/ml, 58.6% inhibition); Human immunodeficiency virus 1 [Narendra Babu 2008]
- lopinavir; Human immunodeficiency virus 1 [Surleraux 2005, Shuman 2004, Coman 2008, Mimoto 2008, Altman 2008a, Kozisek 2007, Blackburn 2009, Mahalingam 2010, Nalam 2010, Hilton 2010, Rhee 2010, Ali 2010, Ghosh 2011, Lv 2017]
- lopinavir (computer simulation of comlex with HIV-1 protease); Human immunodeficiency virus 1 [Liu 2009]
- lopinavir (study on impact of active site region aspartyl residues 25 and 29 on the binding by differential scanning calorimetry); Human immunodeficiency virus 1 [Sayer 2008b]
- lopinavir (study on the use of suboptimal concentrations of inhibitors atazanavir and lopinavir. Even with high levels of inhibition of viral infectivity, IC90, most of the Gag and Gag-Pol polyproteins are processed, although slight but significant increases in processing intermediates of Gag Are detected. Drug treatments cause a significant increase in the proportion of viruses displaying either immature or aberrant mature morphologies. The aberrant mature particles are characterized by an electron-dense region at the viral periphery and an electron-lucent core structure in the viral center. Drug treatments cause only a slight decrease in overall thermodynamic stability of the viral RNA dimer); Human immunodeficiency virus 1 [Moore 2008]
- LTLNF; Human immunodeficiency virus 1 [Schramm 1993]
- lysyl-tRNA synthetase; Human immunodeficiency virus 1 [Guo 2005]
- manassantin A; Human immunodeficiency virus 1 [Lee 2010]
- methyl (7S,10R,16S)-10-benzyl-13-(4-bromobenzyl)-10-hydroxy-7-isopropyl-17,17-dimethyl-6,9,15-trioxo-2-oxa-5,8,13,14-tetraazaoctadecan-16-ylcarbamate; Human immunodeficiency virus 1 [Mahalingam 2010]
- methyl (7S,10S,16S)-10-benzyl-13-(4-bromobenzyl)-10-hydroxy-7-isopropyl-17,17-dimethyl-6,9,15-trioxo-2-oxa-5,8,13,14-tetraazaoctadecan-16-ylcarbamate; Human immunodeficiency virus 1 [Mahalingam 2010]
- methyl (S)-1-(2-((R)-3-benzyl-3-hydroxy-4-((S)-3-methyl-1-(methylamino)-1-oxobutan-2-ylamino)-4-oxobutyl)-2-(4-bromobenzyl)hydrazinyl)-3,3-dimethyl-1-oxobutan-2-ylcarbamate; Human immunodeficiency virus 1 [Mahalingam 2010]
- methyl (S)-1-(2-((R)-3-benzyl-4-((S)-3,3-dimethyl-1-(methylamino)-1-oxobutan-2-ylamino)-3-hydroxy-4-oxobutyl)-2-(4-bromobenzyl)hydrazinyl)-3,3-dimethyl-1-oxobutan-2-ylcarbamate; Human immunodeficiency virus 1 [Mahalingam 2010]
- methyl (S)-1-(2-((S)-3-benzyl-3-hydroxy-4-((S)-3-methyl-1-(methylamino)-1-oxobutan-2-ylamino)-4-oxobutyl)-2-(4-bromobenzyl)hydrazinyl)-3,3-dimethyl-1-oxobutan-2-ylcarbamate; Human immunodeficiency virus 1 [Mahalingam 2010]
- methyl (S)-1-(2-((S)-3-benzyl-4-((S)-3,3-dimethyl-1-(methylamino)-1-oxobutan-2-ylamino)-3-hydroxy-4-oxobutyl)-2-(4-(pyridin-2-yl)benzyl)hydrazinyl)-3,3-dimethyl-1-oxobutan-2-ylcarbamate; Human immunodeficiency virus 1 [Mahalingam 2010]
- methyl (S)-1-(2-((S)-3-benzyl-4-((S)-3,3-dimethyl-1-(methylamino)-1-oxobutan-2-ylamino)-3-hydroxy-4-oxobutyl)-2-(4-(pyridin-3-yl)benzyl)hydrazinyl)-3,3-dimethyl-1-oxobutan-2-ylcarbamate; Human immunodeficiency virus 1 [Mahalingam 2010]
- methyl (S)-1-(2-((S)-3-benzyl-4-((S)-3,3-dimethyl-1-(methylamino)-1-oxobutan-2-ylamino)-3-hydroxy-4-oxobutyl)-2-(4-(pyridin-4-yl)benzyl)hydrazinyl)-3,3-dimethyl-1-oxobutan-2-ylcarbamate; Human immunodeficiency virus 1 [Mahalingam 2010]
- methyl (S)-1-(2-((S)-3-benzyl-4-((S)-3,3-dimethyl-1-(methylamino)-1-oxobutan-2-ylamino)-3-hydroxy-4-oxobutyl)-2-(4-bromobenzyl)hydrazinyl)-3,3-dimethyl-1-oxobutan-2-ylcarbamate; Human immunodeficiency virus 1 [Mahalingam 2010]
- methyl 4-[([6-[([4-[(tert-butoxycarbonyl)amino]thiophen-2-yl]carbonyl)amino]-1,3-benzoxazol-2-yl]carbonyl)amino]thiophene-2-carboxylate (non-competitive); Human immunodeficiency virus 1 [Chang 2010]
- methyl [(2S)-1-[2-[(2S)-2-benzyl-2-hydroxy-3-[[(1S,2R)-2-hydroxy-2,3-dihydro-1H-inden-1-yl]amino]-3-oxopropyl]-2-[4-(pyridin-3-yl)benzyl]hydrazinyl]-3,3-dimethyl-1-oxobutan-2-yl]carbamate; Human immunodeficiency virus 1 [Mahalingam 2010]
- methyl [(2S)-1-[2-[(4R)-4-benzyl-4-hydroxy-5-[[(1S,2R)-2-hydroxy-2,3-dihydro-1H-inden-1-yl]amino]-5-oxopentyl]-2-[4-(pyridin-4-yl)benzyl]hydrazinyl]-3,3-dimethyl-1-oxobutan-2-yl]carbamate; Human immunodeficiency virus 1 [Mahalingam 2010]
- methyl [3-[(5S)-5-([(2S,3R)-4-[(1,3-benzodioxol-5-ylsulfonyl)(2-methylpropyl)amino]-3-hydroxy-1-phenylbutan-2-yl]carbamoyl)-2-oxo-1,3-oxazolidin-3-yl]phenyl]carbamate; Human immunodeficiency virus 1 [Ali 2010]
- methyl [3-[(5S)-5-[[(2S,3R)-3-hydroxy-4-[[(4-methoxyphenyl)sulfonyl](2-methylpropyl)amino]-1-phenylbutan-2-yl]carbamoyl]-2-oxo-1,3-oxazolidin-3-yl]phenyl]carbamate; Human immunodeficiency virus 1 [Ali 2010]
- morpholine-4-carboxylic acid (1-{1-benzyl-3-[3-benzyl-1-(2-hydroxy-5-methyl-cyclopentyl)-2-oxo-pyrrolidin-3-yl]-2-hydroxy-propylcarbamoyl}-2-methyl-propyl)-amide (IC50: 2.4 nM); Human immunodeficiency virus 1 [Vacca 1994]
- MTLNF; Human immunodeficiency virus 1 [Schramm 1993]
- MTV-101; Human immunodeficiency virus 1 [Torbeev 2009]
- MVT-101; Human immunodeficiency virus 1 [Miller 1989, Ringe 1994]
- N,N'-(3S,4S)-pyrrolidine-3,4-diylbis(4-amino-N-benzylbenzenesulfonamide); Human immunodeficiency virus 1 [Boettcher 2008]
- N,N'-(3S,4S)-pyrrolidine-3,4-diylbis[N-(4-iodobenzyl)benzenesulfonamide]; Human immunodeficiency virus 1 [Boettcher 2008]
- N,N'-[(2S,3R,4R,5S)-3,4-dihydroxy-1,6-diphenylhexane-2,5-diyl]bis(2-[[(2S)-3-(tert-butylsulfonyl)-2-(pyridin-4-ylmethyl)propanoyl]amino]-3-methylbutanamide); Human immunodeficiency virus 1 [da Cunha 2009]
- N-(1-{1-benzyl-3-[3-benzyl-1-(2-hydroxy-5-methyl-cyclopentyl)-2-oxo-pyrrolidin-3-yl]-2-hydroxy-propylcarbamoyl}-2-methyl-propyl)-isonicotinamide (IC50: 1.3 nM); Human immunodeficiency virus 1 [Vacca 1994]
- N-(1-{1-benzyl-3-[3-benzyl-1-(2-hydroxy-5-methyl-cyclopentyl)-2-oxo-pyrrolidin-3-yl]-2-hydroxy-propylcarbamoyl}-2-methyl-propyl)-nicotinamide (IC50: 0.8 nM); Human immunodeficiency virus 1 [Vacca 1994]
- N-[(1S,2R)-1-benzyl-2-hydroxy-3-[(thiophen-2-ylmethyl)[(2,4,5-trifluorophenyl)sulfonyl]amino]propyl]-2-thiophen-3-ylacetamide; Human immunodeficiency virus 1 [Altman 2008a]
- N-[(1S,2R)-1-benzyl-2-hydroxy-3-[(thiophen-2-ylmethyl)[(2,4,5-trifluorophenyl)sulfonyl]amino]propyl]pyridazine-4-carboxamide; Human immunodeficiency virus 1 [Altman 2008a]
- N-[(1S,2R)-1-benzyl-2-hydroxy-3-[[(3-methoxyphenyl)sulfonyl](thiophen-2-ylmethyl)amino]propyl]-2,4,5-trifluoro-3-hydroxybenzamide; Human immunodeficiency virus 1 [Altman 2008a]
- N-[(1S,2R)-1-benzyl-2-hydroxy-3-[[(3-methoxyphenyl)sulfonyl](thiophen-2-ylmethyl)amino]propyl]-2-methylbenzamide; Human immunodeficiency virus 1 [Altman 2008a]
- N-[(1S,2R)-1-benzyl-2-hydroxy-3-[[(3-methoxyphenyl)sulfonyl](thiophen-2-ylmethyl)amino]propyl]-3,4,5-trihydroxybenzamide; Human immunodeficiency virus 1 [Altman 2008a]
- N-[(1S,2R)-1-benzyl-2-hydroxy-3-[[(3-methoxyphenyl)sulfonyl](thiophen-2-ylmethyl)amino]propyl]-3,4-dihydroxybenzamide (broad specificity against a clinically relevant panel of drug-resistant HIV-1 protease variants); Human immunodeficiency virus 1 [Altman 2008a]
- N-[(1S,2R)-1-benzyl-2-hydroxy-3-[[(3-methoxyphenyl)sulfonyl](thiophen-2-ylmethyl)amino]propyl]-3-fluoro-2-methylbenzamide (broad specificity against a clinically relevant panel of drug-resistant HIV-1 protease variants); Human immunodeficiency virus 1 [Altman 2008a]
- N-[(1S,2R)-1-benzyl-2-hydroxy-3-[[(4-methoxyphenyl)sulfonyl](2-methylpropyl)amino]propyl]-3-hydroxybenzamide (broad specificity against a clinically relevant panel of drug-resistant HIV-1 protease variants); Human immunodeficiency virus 1 [Altman 2008a]
- N-[(1S,2R)-1-benzyl-2-hydroxy-3-[[(4-methoxyphenyl)sulfonyl](2-methylpropyl)amino]propyl]-4-oxohexanamide (broad specificity against a clinically relevant panel of drug-resistant HIV-1 protease variants); Human immunodeficiency virus 1 [Altman 2008a]
- N-[(1S,2R)-1-benzyl-2-hydroxy-3-[[(4-methoxyphenyl)sulfonyl](2-methylpropyl)amino]propyl]cyclopropane-1,1-dicarboxamide; Human immunodeficiency virus 1 [Altman 2008a]
- N-[(1S,2R)-1-benzyl-2-hydroxy-3-[[(4-methoxyphenyl)sulfonyl](pentyl)amino]propyl]-3-hydroxybenzamide; Human immunodeficiency virus 1 [Altman 2008a]
- N-[(1S,2R)-1-benzyl-2-hydroxy-3-[[(4-methoxyphenyl)sulfonyl](pentyl)amino]propyl]-4-oxohexanamide; Human immunodeficiency virus 1 [Altman 2008a]
- N-[(1S,2R)-1-benzyl-2-hydroxy-3-[[(4-methoxyphenyl)sulfonyl](pentyl)amino]propyl]cyclopropane-1,1-dicarboxamide; Human immunodeficiency virus 1 [Altman 2008a]
- N-[(1S,2R)-1-benzyl-2-hydroxy-3-[[(4-methoxyphenyl)sulfonyl][(2S)-2-methylbutyl]amino]propyl]-3-hydroxybenzamide (broad specificity against a clinically relevant panel of drug-resistant HIV-1 protease variants); Human immunodeficiency virus 1 [Altman 2008a]
- N-[(1S,2R)-1-benzyl-2-hydroxy-3-[[(4-methoxyphenyl)sulfonyl][(2S)-2-methylbutyl]amino]propyl]-4-oxohexanamide (broad specificity against a clinically relevant panel of drug-resistant HIV-1 protease variants); Human immunodeficiency virus 1 [Altman 2008a]
- N-[(1S,2R)-1-benzyl-2-hydroxy-3-[[(4-methoxyphenyl)sulfonyl][(2S)-2-methylbutyl]amino]propyl]cyclopropane-1,1-dicarboxamide; Human immunodeficiency virus 1 [Altman 2008a]
- N-[(1S,2R)-1-benzyl-3-[(butylsulfonyl)(3-chlorobenzyl)amino]-2-hydroxypropyl]-2,3-dichlorobenzamide; Human immunodeficiency virus 1 [Altman 2008a]
- N-[(1S,2R)-1-benzyl-3-[(butylsulfonyl)(3-chlorobenzyl)amino]-2-hydroxypropyl]-2-bromo-3-methylbenzamide; Human immunodeficiency virus 1 [Altman 2008a]
- N-[(1S,2R)-3-[(1,3-benzothiazol-6-ylsulfonyl)(2-methylpropyl)amino]-1-benzyl-2-hydroxypropyl]-3-hydroxybenzamide (broad specificity against a clinically relevant panel of drug-resistant HIV-1 protease variants); Human immunodeficiency virus 1 [Altman 2008a]
- N-[(1S,2R)-3-[(1,3-benzothiazol-6-ylsulfonyl)(2-methylpropyl)amino]-1-benzyl-2-hydroxypropyl]-4-oxohexanamide (broad specificity against a clinically relevant panel of drug-resistant HIV-1 protease variants); Human immunodeficiency virus 1 [Altman 2008a]
- N-[(1S,2R)-3-[(1,3-benzothiazol-6-ylsulfonyl)(2-methylpropyl)amino]-1-benzyl-2-hydroxypropyl]cyclopropane-1,1-dicarboxamide; Human immunodeficiency virus 1 [Altman 2008a]
- N-[(1S,2R)-3-[(1,3-benzothiazol-6-ylsulfonyl)(pentyl)amino]-1-benzyl-2-hydroxypropyl]-3-hydroxybenzamide; Human immunodeficiency virus 1 [Altman 2008a]
- N-[(1S,2R)-3-[(1,3-benzothiazol-6-ylsulfonyl)(pentyl)amino]-1-benzyl-2-hydroxypropyl]-4-oxohexanamide; Human immunodeficiency virus 1 [Altman 2008a]
- N-[(1S,2R)-3-[(1,3-benzothiazol-6-ylsulfonyl)(pentyl)amino]-1-benzyl-2-hydroxypropyl]cyclopropane-1,1-dicarboxamide; Human immunodeficiency virus 1 [Altman 2008a]
- N-[(1S,2R)-3-[(1,3-benzothiazol-6-ylsulfonyl)[(2S)-2-methylbutyl]amino]-1-benzyl-2-hydroxypropyl]-3-hydroxybenzamide (broad specificity against a clinically relevant panel of drug-resistant HIV-1 protease variants); Human immunodeficiency virus 1 [Altman 2008a]
- N-[(1S,2R)-3-[(1,3-benzothiazol-6-ylsulfonyl)[(2S)-2-methylbutyl]amino]-1-benzyl-2-hydroxypropyl]-4-oxohexanamide (broad specificity against a clinically relevant panel of drug-resistant HIV-1 protease variants); Human immunodeficiency virus 1 [Altman 2008a]
- N-[(1S,2R)-3-[(1,3-benzothiazol-6-ylsulfonyl)[(2S)-2-methylbutyl]amino]-1-benzyl-2-hydroxypropyl]cyclopropane-1,1-dicarboxamide; Human immunodeficiency virus 1 [Altman 2008a]
- N-[(2R,6S)-6-[[(4-aminophenyl)sulfonyl](3-methylbutyl)amino]-7-hydroxyheptan-2-yl]-Nalpha-(methoxycarbonyl)-beta-phenyl-L-phenylalaninamide; Human immunodeficiency virus 1 [Jones 2010]
- N-[(2S)-2-[(N-acetylthreonylisoleucyl)amino]hexyl]norleucyl-N-(3-carbamimidamido-1-carbamoylpropyl)-6-oxolysinamide (i.e. RPB, nonhydrolyzable substrate analogue. Study on impact of active site region aspartyl residues 25 and 29 on the binding by differential scanning calorimetry. Binding is nearly abolished by the mutation D29N, but hyrdly affected by mutation D25N); Human immunodeficiency virus 1 [Sayer 2008b]
- N-[(2S,3R)-3-hydroxy-4-[[(4-methoxyphenyl)sulfonyl][(2S)-2-methylbutyl]amino]-1-phenylbutan-2-yl]-4-oxohexanamide; Human immunodeficiency virus 1 [Nalam 2010]
- N-[(2S,3R)-4-[(1,3-benzothiazol-6-ylsulfonyl)(2-methylpropyl)amino]-3-hydroxy-1-phenylbutan-2-yl]-3-hydroxybenzamide; Human immunodeficiency virus 1 [Nalam 2010]
- N-[(2S,3R)-4-[(1,3-benzothiazol-6-ylsulfonyl)[(2S)-2-methylbutyl]amino]-3-hydroxy-1-phenylbutan-2-yl]-3-hydroxybenzamide; Human immunodeficiency virus 1 [Nalam 2010]
- N-[(2S,3R)-4-[(cyclopropylmethyl)(furan-2-ylsulfonyl)amino]-3-hydroxy-1-phenylbutan-2-yl]-N'-methylbutanediamide; Human immunodeficiency virus 1 [Nalam 2010]
- N-[(2S,3R)-4-[(cyclopropylmethyl)[(3-methoxyphenyl)sulfonyl]amino]-3-hydroxy-1-phenylbutan-2-yl]-N'-methylbutanediamide; Human immunodeficiency virus 1 [Nalam 2010]
- N-[(2S,6S)-6-[[(4-aminophenyl)sulfonyl](3-methylbutyl)amino]-7-hydroxyheptan-2-yl]-Nalpha-(methoxycarbonyl)-beta-phenyl-L-phenylalaninamide; Human immunodeficiency virus 1 [Jones 2010]
- N-[(3S,7S)-7-[[(4-aminophenyl)sulfonyl](3-methylbutyl)amino]-1,8-dihydroxyoctan-3-yl]-Nalpha-(methoxycarbonyl)-beta-phenyl-L-phenylalaninamide; Human immunodeficiency virus 1 [Jones 2010]
- N-[(3S,7S)-7-[[(4-aminophenyl)sulfonyl](3-methylbutyl)amino]-8-hydroxy-2-methyloctan-3-yl]-Nalpha-(methoxycarbonyl)-beta-phenyl-L-phenylalaninamide; Human immunodeficiency virus 1 [Jones 2010]
- N-[(3S,7S)-7-[[(4-aminophenyl)sulfonyl](3-methylbutyl)amino]-8-hydroxyoctan-3-yl]-Nalpha-(methoxycarbonyl)-beta-phenyl-L-phenylalaninamide; Human immunodeficiency virus 1 [Jones 2010]
- N-[(4S,8S)-8-[[(4-aminophenyl)sulfonyl](3-methylbutyl)amino]-9-hydroxynonan-4-yl]-Nalpha-(methoxycarbonyl)-beta-phenyl-L-phenylalaninamide; Human immunodeficiency virus 1 [Jones 2010]
- N-[(5S)-5-[[(4-aminophenyl)sulfonyl](2-methylpropyl)amino]-6-hydroxyhexyl]-Nalpha-(methoxycarbonyl)-beta-phenyl-L-phenylalaninamide; Human immunodeficiency virus 1 [Jones 2010]
- N-[(5S)-5-[[(4-aminophenyl)sulfonyl](3-methylbutyl)amino]-6-hydroxyhexyl]-Nalpha-(methoxycarbonyl)-beta-phenyl-L-phenylalaninamide; Human immunodeficiency virus 1 [Jones 2010]
- N-methyl bis-[N-(2,2-dimethyl-8,8a-dihydro-3aH-indeno[(1S,2R)-1,2]-oxazol-3-yl) 2R-benzyl-3-yl propianamide] sulfoximine; Human immunodeficiency virus 1 [Lu 2010]
- N1-[1-Benzyl-3-(2-tert-butylcarbamoyl-pyrrolidin-1-yl)-2-methoxy-3-oxo-propyl]-2-[2-(naphthalen-1-yloxy)-acetylamino]-succinamide; Human immunodeficiency virus 1 [Vacca 1994]
- N2-[(2S)-2-[(3R)-5-[(1S)-1-(L-alanylamino)ethyl]-3-benzyl-2,3,6,7-tetrahydro-1H-azepin-1-yl]propanoyl]-N-[(1S,2S,4R)-1-benzyl-2-hydroxy-4-[5-(2-methylpropanoyl)-1H-imidazol-2-yl]-5-phenylpentyl]-L-valinamide; Human immunodeficiency virus 1 [Gohda 2006]
- N2-[(2S,4S,5S)-5-(acetylamino)-6-cyclohexyl-4-hydroxy-2-(1-methylethyl)hexanoyl]-L-glutaminyl-L-argininamide; Human immunodeficiency virus 1 [Gohda 2006]
- N2-acetyl-N-[(1S,2R)-1-benzyl-2-hydroxy-3-[(thiophen-2-ylmethyl)[(2,4,5-trifluorophenyl)sulfonyl]amino]propyl]-L-alaninamide (broad specificity against a clinically relevant panel of drug-resistant HIV-1 protease variants); Human immunodeficiency virus 1 [Altman 2008a]
- N2-acetyl-N-[(1S,2R)-1-benzyl-2-hydroxy-3-[[(4-methoxyphenyl)sulfonyl](2-methylpropyl)amino]propyl]-L-valinamide; Human immunodeficiency virus 1 [Altman 2008a]
- N2-acetyl-N-[(1S,2R)-1-benzyl-2-hydroxy-3-[[(4-methoxyphenyl)sulfonyl](pentyl)amino]propyl]-L-valinamide; Human immunodeficiency virus 1 [Altman 2008a]
- N2-acetyl-N-[(1S,2R)-1-benzyl-2-hydroxy-3-[[(4-methoxyphenyl)sulfonyl][(2S)-2-methylbutyl]amino]propyl]-L-valinamide; Human immunodeficiency virus 1 [Altman 2008a]
- N2-acetyl-N-[(1S,2R)-3-[(1,3-benzothiazol-6-ylsulfonyl)(2-methylpropyl)amino]-1-benzyl-2-hydroxypropyl]-L-valinamide; Human immunodeficiency virus 1 [Altman 2008a]
- N2-acetyl-N-[(1S,2R)-3-[(1,3-benzothiazol-6-ylsulfonyl)(pentyl)amino]-1-benzyl-2-hydroxypropyl]-L-valinamide (broad specificity against a clinically relevant panel of drug-resistant HIV-1 protease variants); Human immunodeficiency virus 1 [Altman 2008a]
- N2-acetyl-N-[(1S,2R)-3-[(1,3-benzothiazol-6-ylsulfonyl)[(2S)-2-methylbutyl]amino]-1-benzyl-2-hydroxypropyl]-L-valinamide; Human immunodeficiency virus 1 [Altman 2008a]
- N2-acetyl-N-[(2S,3R)-3-hydroxy-1-phenyl-4-[(thiophen-2-ylmethyl)[(2,4,5-trifluorophenyl)sulfonyl]amino]butan-2-yl]-L-alaninamide; Human immunodeficiency virus 1 [Nalam 2010]
- N2-acetyl-N-[(2S,3R)-4-[(1,3-benzothiazol-6-ylsulfonyl)(pentyl)amino]-3-hydroxy-1-phenylbutan-2-yl]-L-valinamide; Human immunodeficiency virus 1 [Nalam 2010]

References:
[Miller 1989] Miller, M.; Schneider, J.; Sathyanarayana, B.K.; Toth, M.V.; Marshall, G.R.; Clawson, L.; Selk, L.; Kent, S.B.H.; Wlodawer, A. Structure of complex of synthetic HIV-1 protease with a substrate-based inhibitor at 2.3 A resolution (1989), Science, 246, 1149-1152.
[Ringe 1994] Ringe, D. X-ray structures of retroviral proteases and their inhibitor-bound complexes (1994), Methods Enzymol., 241, 157-177.
[Vacca 1994] Vacca, J.P. Design of tight-binding inhibitors (1994), Methods Enzymol., 241, 311-334.
[Schramm 1993] Schramm, H.J.; Billich, A.; Jaeger, E.; Rucknagel, K.P.; Arnold, G.; Schramm, W. The inhibition of HIV-1 protease by interface peptides (1993), Biochem. Biophys. Res. Commun., 194, 595-600.
[Hui 1993] Hui, J.O.; Tomasselli, A.G.; Reardon, I.M.; Lull, J.M.; Brunner, D.P.; Tomich, C.S.C.; Heinrikson, R.L. Large scale purification and refolding of HIV-1 protease from Escherichia coli inclusion bodies (1993), J. Protein Chem., 12, 323-327.
[Louis 1998] Louis, J.M.; Dyda, F.; Nashed, N.T.; Kimmel, A.R.; Davies, D.R. Hydrophilic peptides derived from the transframe region of Gag-Pol inhibit the HIV-1 protease (1998), Biochemistry, 37, 2105-2110.
[Tossi 2003] Tossi, A.; Benedetti, F.; Norbedo, S.; Skrbec, D.; Berti, F.; Romeo, D. Small hydroxyethylene-based peptidomimetics inhibiting both HIV-1 and C. albicans aspartic proteases (2003), Bioorg. Med. Chem., 11, 4719-4727.
[Ishima 2001] Ishima, R.; Ghirlando, R.; Tozser, J.; Gronenborn, A.M.; Torchia, D.A.; Louis, J.M. Folded monomer of HIV-1 protease (2001), J. Biol. Chem., 276, 49110-49116.
[Abbenante 1995] Abbenante, G.; March, D.R.; Bergman, D.A.; Hunt, P.A.; Garnham, B.; Dancer, R.J.; Martin, J.L.; Fairlie, D.P. Regioselective structural and functional mimicry of peptides -design of hydrolytically-stable cyclic peptidomimetic inhibitors of HIV-1 protease (1995), J. Am. Chem. Soc., 117, 10220-10226.
[Guo 2005] Guo, F.; Gabor, J.; Cen, S.; Hu, K.; Mouland, A.J.; Kleiman, L. Inhibition of cellular HIV-1 protease activity by lysyl-tRNA synthetase (2005), J. Biol. Chem., 280, 26018-26023.
[Clemente 2004] Clemente, J.C.; Moose, R.E.; Hemrajani, R.; Whitford, L.R.; Govindasamy, L.; Reutzel, R.; McKenna, R.; Agbandje-McKenna, M.; Goodenow, M.M.; Dunn, B.M. Comparing the accumulation of active- and nonactive-site mutations in the HIV-1 protease (2004), Biochemistry, 43, 12141-12151.
[Hamada 2004] Hamada, Y.; Matsumoto, H.; Yamaguchi, S.; Kimura, T.; Hayashi, Y.; Kiso, Y. Water-soluble prodrugs of dipeptide HIV protease inhibitors based on O-> N intramolecular acyl migration: Design, synthesis and kinetic study (2004), Bioorg. Med. Chem., 12, 159-170.
[Tie 2005] Tie, Y.; Boross, P.I.; Wang, Y.F.; Gaddis, L.; Liu, F.; Chen, X.; Tozser, J.; Harrison, R.W.; Weber, I.T. Molecular basis for substrate recognition and drug resistance from 1.1 to 1.6 angstroms resolution crystal structures of HIV-1 protease mutants with substrate analogs (2005), FEBS J., 272, 5265-5277.
[Surleraux 2005] Surleraux, D.L.; de Kock, H.A.; Verschueren, W.G.; Pille, G.M.; Maes, L.J.; Peeters, A.; Vendeville, S.; De Meyer, S.; Azijn, H.; Pauwels, R.; de Bethune, M.P.; King, N.M.; Prabu-Jeyabalan, M.; Schiffer, C.A.; Wigerinck, P.B. Design of HIV-1 protease inhibitors active on multidrug-resistant virus (2005), J. Med. Chem., 48, 1965-1973.
[Liu 2005] Liu, F.; Boross, P.I.; Wang, Y.F.; Tozser, J.; Louis, J.M.; Harrison, R.W.; Weber, I.T. Kinetic, stability, and structural changes in high-resolution crystal structures of HIV-1 protease with drug-resistant mutations L24I, I50V, and G73S (2005), J. Mol. Biol., 354, 789-800.
[Liu 2006] Liu, F.; Kovalevsky, A.Y.; Louis, J.M.; Boross, P.I.; Wang, Y.F.; Harrison, R.W.; Weber, I.T. Mechanism of drug resistance revealed by the crystal structure of the unliganded HIV-1 protease with F53L mutation (2006), J. Mol. Biol., 358, 1191-1199.
[Shuman 2004] Shuman, C.F.; Haemaelaeinen, M.D.; Danielson, U.H. Kinetic and thermodynamic characterization of HIV-1 protease inhibitors (2004), J. Mol. Recognit., 17, 106-119.
[Coman 2008] Coman, R.M.; Robbins, A.H.; Fernandez, M.A.; Gilliland, C.T.; Sochet, A.A.; Goodenow, M.M.; McKenna, R.; Dunn, B.M. The contribution of naturally occurring polymorphisms in altering the biochemical and structural characteristics of HIV-1 subtype C protease (2008), Biochemistry, 47, 731-743.
[Mimoto 2008] Mimoto, T.; Nojima, S.; Terashima, K.; Takaku, H.; Shintani, M.; Hayashi, H. Structure-activity relationships of novel HIV-1 protease inhibitors containing the 3-amino-2-chlorobenzoyl-allophenylnorstatine structure (2008), Bioorg. Med. Chem., 16, 1299-1308.
[Narendra Babu 2008] Narendra Babu, S.N.; Rangappa, K.S. Design, synthesis and structure-activity study of shorter hexa peptide analogues as HIV-1 protease inhibitors (2008), Bioorg. Med. Chem., 16, 874-880.
[Altman 2008a] Altman, M.D.; Ali, A.; Kumar Reddy, G.S.; Nalam, M.N.; Anjum, S.G.; Cao, H.; Chellappan, S.; Kairys, V.; Fernandes, M.X.; Gilson, M.K.; Schiffer, C.A.; Rana, T.M.; Tidor, B. HIV-1 protease inhibitors from inverse design in the substrate envelope exhibit subnanomolar binding to drug-resistant variants (2008), J. Am. Chem. Soc., 130, 6099-6113.
[Gohda 2006] Gohda, K. A quantitative structure-activity relationship study for structurally diverse HIV-1 protease inhibitors: Contribution of conformational flexibility to inhibitory activity (2006), J. Enzyme Inhib. Med. Chem., 21, 609-615.
[Kozisek 2007] Kozisek, M.; Bray, J.; Rezacova, P.; Saskova, K.; Brynda, J.; Pokorna, J.; Mammano, F.; Rulisek, L.; Konvalinka, J. Molecular analysis of the HIV-1 resistance development: enzymatic activities, crystal structures, and thermodynamics of nelfinavir-resistant HIV protease mutants (2007), J. Mol. Biol., 374, 1005-1016.
[Altman 2008b] Altman, M.D.; Nalivaika, E.A.; Prabu-Jeyabalan, M.; Schiffer, C.A.; Tidor, B. Computational design and experimental study of tighter binding peptides to an inactivated mutant of HIV-1 protease (2008), Proteins, 70, 678-694.
[Lee 2008b] Lee, J.S.; Miyashiro, H.; Nakamura, N.; Hattori, M. Two new triterpenes from the rhizome of Dryopteris crassirhizoma, and inhibitory activities of its constituents on human immunodeficiency virus-1 protease (2008), Chem. Pharm. Bull., 56, 711-714.
[Liu 2009] Liu, X.; Xiu, Z.; Hao, C. Drug-resistant molecular mechanism of CRF01_AE HIV-1 protease due to V82F mutation (2009), J. Comput. Aided Mol. Des., 23, 261-272.
[Boettcher 2008] Boettcher, J.; Blum, A.; Heine, A.; Diederich, W.E.; Klebe, G. Structural and kinetic analysis of pyrrolidine-based inhibitors of the drug-resistant Ile84Val mutant of HIV-1 protease (2008), J. Mol. Biol., 383, 347-357.
[Mosebi 2008] Mosebi, S.; Morris, L.; Dirr, H.W.; Sayed, Y. Active-site mutations in the South african human immunodeficiency virus type 1 subtype C protease have a significant impact on clinical inhibitor binding: kinetic and thermodynamic study (2008), J. Virol., 82, 11476-11479.
[Sayer 2008b] Sayer, J.M.; Louis, J.M. Interactions of different inhibitors with active-site aspartyl residues of HIV-1 protease and possible relevance to pepsin (2008), Proteins, 75, 556-568.
[Moore 2008] Moore, M.D.; Fu, W.; Soheilian, F.; Nagashima, K.; Ptak, R.G.; Pathak, V.K.; Hu, W.S. Suboptimal inhibition of protease activity in human immunodeficiency virus type 1: effects on virion morphogenesis and RNA maturation (2008), Virology, 379, 152-160.
[Lee 2010] Lee, J.; Huh, M.S.; Kim, Y.C.; Hattori, M.; Otake, T. Lignan, sesquilignans and dilignans, novel HIV-1 protease and cytopathic effect inhibitors purified from the rhizomes of Saururus chinensis (2010), Antiviral Res., 85, 425-428.
[Chang 2010] Chang, M.W.; Giffin, M.J.; Muller, R.; Savage, J.; Lin, Y.C.; Hong, S.; Jin, W.; Whitby, L.R.; Elder, J.H.; Boger, D.L.; Torbett, B.E. Identification of broad-based HIV-1 protease inhibitors from combinatorial libraries (2010), Biochem. J., 429, 527-532.
[Blackburn 2009] Blackburn, M.E.; Veloro, A.M.; Fanucci, G.E. Monitoring inhibitor-induced conformational population shifts in HIV-1 protease by pulsed EPR spectroscopy (2009), Biochemistry, 48, 8765-8767.
[Genoni 2010] Genoni, A.; Morra, G.; Merz, K.M.; Colombo, G. Computational study of the resistance shown by the subtype B/HIV-1 protease to currently known inhibitors (2010), Biochemistry, 49, 4283-4295.
[Lu 2010] Lu, D.; Sham, Y.Y.; Vince, R. Design, asymmetric synthesis, and evaluation of pseudosymmetric sulfoximine inhibitors against HIV-1 protease (2010), Bioorg. Med. Chem., 18, 2037-2048.
[da Cunha 2009] da Cunha, E.F.; Sippl, W.; de Castro Ramalho, T.; Ceva Antunes, O.A.; de Alencastro, R.B.; Albuquerque, M.G. 3D-QSAR CoMFA/CoMSIA models based on theoretical active conformers of HOE/BAY-793 analogs derived from HIV-1 protease inhibitor complexes (2009), Eur. J. Med. Chem., 44, 4344-4352.
[Hu 2010] Hu, G.D.; Zhu, T.; Zhang, S.L.; Wang, D.; Zhang, Q.G. Some insights into mechanism for binding and drug resistance of wild type and I50V V82A and I84V mutations in HIV-1 protease with GRL-98065 inhibitor from molecular dynamic simulations (2010), Eur. J. Med. Chem., 45, 227-235.
[Torbeev 2009] Torbeev, V.Y.; Raghuraman, H.; Mandal, K.; Senapati, S.; Perozo, E.; Kent, S.B. Dynamics of "flap" structures in three HIV-1 protease/inhibitor complexes probed by total chemical synthesis and pulse-EPR spectroscopy (2009), J. Am. Chem. Soc., 131, 884-885.
[Li 2009] Li, D.; Liu, M.S.; Ji, B.; Hwang, K.; Huang, Y. Coarse-grained molecular dynamics of ligands binding into protein: The case of HIV-1 protease inhibitors (2009), J. Chem. Phys., 130, 215102.
[Muratori 2009] Muratori, C.; Ruggiero, E.; Sistigu, A.; Bona, R.; Federico, M. Human immunodeficiency virus type 1 (HIV-1) protease inhibitors block cell-to-cell HIV-1 endocytosis in dendritic cells (2009), J. Gen. Virol., 90, 2777-2787.
[Ghosh 2009] Ghosh, A.K.; Leshchenko-Yashchuk, S.; Anderson, D.D.; Baldridge, A.; Noetzel, M.; Miller, H.B.; Tie, Y.; Wang, Y.F.; Koh, Y.; Weber, I.T.; Mitsuya, H. Design of HIV-1 protease inhibitors with pyrrolidinones and oxazolidinones as novel P1-ligands to enhance backbone-binding interactions with protease: synthesis, biological evaluation, and protein-ligand X-ray studies (2009), J. Med. Chem., 52, 3902-3914.
[Mahalingam 2010] Mahalingam, A.K.; Axelsson, L.; Ekegren, J.K.; Wannberg, J.; Kihlstroem, J.; Unge, T.; Wallberg, H.; Samuelsson, B.; Larhed, M.; Hallberg, A. HIV-1 protease inhibitors with a transition-state mimic comprising a tertiary alcohol: improved antiviral activity in cells (2010), J. Med. Chem., 53, 607-615.
[El Dine 2009] El Dine, R.S.; El Halawany, A.M.; Ma, C.M.; Hattori, M. Inhibition of the dimerization and active site of HIV-1 protease by secondary metabolites from the Vietnamese mushroom Ganoderma colossum (2009), J. Nat. Prod., 72, 2019-2023.
[Nalam 2010] Nalam, M.N.; Ali, A.; Altman, M.D.; Reddy, G.S.; Chellappan, S.; Kairys, V.; Ozen, A.; Cao, H.; Gilson, M.K.; Tidor, B.; Rana, T.M.; Schiffer, C.A. Evaluating the substrate-envelope hypothesis: structural analysis of novel HIV-1 protease inhibitors designed to be robust against drug resistance (2010), J. Virol., 84, 5368-5378.
[Hilton 2010] Hilton, B.J.; Wolkowicz, R. An Assay to Monitor HIV-1 Protease Activity for the Identification of Novel Inhibitors in T-Cells (2010), PLoS ONE, 5, e10940.
[Adachi 2009] Adachi, M.; Ohhara, T.; Kurihara, K.; Tamada, T.; Honjo, E.; Okazaki, N.; Arai, S.; Shoyama, Y.; Kimura, K.; Matsumura, H.; Sugiyama, S.; Adachi, H.; Takano, K.; Mori, Y.; Hidaka, K.; Kimura, T.; Hayashi, Y.; Kiso, Y.; Kuroki, R. Structure of HIV-1 protease in complex with potent inhibitor KNI-272 determined by high-resolution X-ray and neutron crystallography (2009), Proc. Natl. Acad. Sci. USA, 106, 4641-4646.
[Rhee 2010] Rhee, S.Y.; Taylor, J.; Fessel, W.J.; Kaufman, D.; Towner, W.; Troia, P.; Ruane, P.; Hellinger, J.; Shirvani, V.; Zolopa, A.; Shafer, R.W. HIV-1 protease mutations and protease inhibitor cross-resistance (2010), Antimicrob. Agents Chemother., 54, 4253-4261.
[Jones 2010] Jones, K.L.; Holloway, M.K.; Su, H.P.; Carroll, S.S.; Burlein, C.; Touch, S.; DiStefano, D.J.; Sanchez, R.I.; Williams, T.M.; Vacca, J.P.; Coburn, C.A. Epsilon substituted lysinol derivatives as HIV-1 protease inhibitors (2010), Bioorg. Med. Chem. Lett., 20, 4065-4068.
[Gao 2011] Gao, B.L.; Zhang, C.M.; Yin, Y.Z.; Tang, L.Q.; Liu, Z.P. Design and synthesis of potent HIV-1 protease inhibitors incorporating hydroxyprolinamides as novel P2 ligands (2011), Bioorg. Med. Chem. Lett., 21, 3730-3733.
[Ali 2010] Ali, A.; Reddy, G.S.; Nalam, M.N.; Anjum, S.G.; Cao, H.; Schiffer, C.A.; Rana, T.M. Structure-based design, synthesis, and structure-activity relationship studies of HIV-1 protease inhibitors incorporating phenyloxazolidinones (2010), J. Med. Chem., 53, 7699-7708.
[Ghosh 2011] Ghosh, A.K.; Chapsal, B.D.; Baldridge, A.; Steffey, M.P.; Walters, D.E.; Koh, Y.; Amano, M.; Mitsuya, H. Design and synthesis of potent HIV-1 protease inhibitors incorporating hexahydrofuropyranol-derived high affinity P2 ligands: structure-activity studies and biological evaluation (2011), J. Med. Chem., 54, 622-634.
[Ganguly 2011] Ganguly, A.K.; Alluri, S.S.; Caroccia, D.; Biswas, D.; Wang, C.H.; Kang, E.; Zhang, Y.; McPhail, A.T.; Carroll, S.S.; Burlein, C.; Munshi, V.; Orth, P.; Strickland, C. Design, synthesis, and X-ray crystallographic analysis of a novel class of HIV-1 protease inhibitors (2011), J. Med. Chem., 54, 7176-7183.
[He 2011] He, M.; Yang, N.; Sun, C.; Yao, X.; Yang, M. Modification and biological evaluation of novel 4-hydroxy-pyrone derivatives as non-peptidic HIV-1 protease inhibitors (2011), Med. Chem. Res., 20, 200-209.
[Ishima 2010] Ishima, R.; Gong, Q.; Tie, Y.; Weber, I.; Louis, J. Highly conserved glycine 86 and arginine 87 residues contribute differently to the structure and activity of the mature HIV-1 protease (2010), Proteins, 78, 1015-1025.
[Agniswamy 2019] Agniswamy, J.; Kneller, D.W.; Brothers, R.; Wang, Y.F.; Harrison, R.W.; Weber, I.T. Highly drug-resistant HIV-1 protease mutant PRS17 shows enhanced binding to substrate analogues (2019), ACS Omega, 4, 8707-8719 .
[Gerlits 2017] Gerlits, O.; Keen, D.A.; Blakeley, M.P.; Louis, J.M.; Weber, I.T.; Kovalevsky, A. Room temperature neutron crystallography of drug resistant HIV-1 protease uncovers limitations of X-ray structural analysis at 100 K (2017), J. Med. Chem., 60, 2018-2025 .
[Lv 2017] Lv, Y.; Li, J.; Fang, J.; Jiao, X.; Yan, L.; Shan, B. Systematic profiling of substrate binding response to multidrug-resistant mutations in HIV-1 protease Implication for combating drug resistance (2017), J. Mol. Graph. Model., 74, 83-88 .